Relations of Homo sapiens STK32C in Comparative Toxicogenomics Database, through Pathway Commons
This database curates links between chemicals and genes. Its gene-to-gene pairs are inferred by rule, often only because both genes are linked to the same chemical, so the cited papers may not show a direct effect.

STK32C has its expression controlled by NOG [PMID 27188386].
STK32C is affected by 17beta-estradiol [PMID 20068009, 31614463]; 2-palmitoylglycerol [PMID 37199045]; 4,4'-sulfonyldiphenol [PMID 31601247]; Aflatoxin B2 alpha [PMID 30157460]; CGP 52608 [PMID 28238834]; acrylamide [PMID 32763439]; aflatoxin B1 [PMID 30157460]; avobenzone [PMID 31016361]; benzo[a]pyrene [PMID 27901495, 30157460, 32717239]; benzo[e]pyrene [PMID 30157460]; bis(2-ethylhexyl) phthalate [PMID 31163220]; bisphenol A [PMID 31601247]; butanal [PMID 26079696]; caffeine [PMID 35688186]; crocidolite asbestos [PMID 29523930]; dorsomorphin [PMID 27188386]; fulvestrant [PMID 31601247]; methapyrilene [PMID 30157460]; trichostatin A [PMID 27188386, 28542535]; urethane [PMID 28818685]; valproic acid [PMID 25979313, 29154799].
STK32C is in a complex with RORA.